Regulated operon: ypnP
Species: Bacillus subtilis 168
Database: DBTBS 4.1

Genes
Genes Synonyms Direction Genome position Function COG ID
ypnP
- 2287865..2289202

 

Operon evidence: Genome analysis; downstream gene is on the opposite strand
Reference: Genbank L77246

Promoters

No Data

Terminator

Terminator sequence Absolute position Position from stop codon Free energy [kcal/mol] Downstream of
GAAAAGCACATACCTATATATCGGTATGTGCTTTTTTTCACCGTTT
     >>>>>>>>>        <<<<<<<<<
2288626..2288651
-786..-761
-15.7
ypnP
